Text mining of the figure suggests these Homo sapiens genes: USP27X, USP7, USP10, USP24, BAX, FADD, TRADD, APAF1

Caption: Extrinsic and intrinsic apoptosis signaling pathway and involvement of E3 and DUBs. (A) Intrinsic apoptosis. Triggered by stressors like DNA damage, ER stress, or growth factor deprivation, intrinsic apoptosis involves activation of BH-3-only proteins, which promote pro-apoptotic factors (e.g., p53, Bax, Bak). This causes mitochondrial outer membrane permeabilization and cytochrome c release. Cytochrome c forms the apoptosome with Apaf1 and procaspase-9, leading to caspase-9 activation. Caspase-9 then activates effector caspases (caspase-3/7), executing apoptosis. (B) Extrinsic apoptosis. The extrinsic pathway begins with death receptor activation, recruiting FADD and TRADD to form the DISC. Procaspase-8 is activated at the DISC, regulated by c-FLIP. Activated caspase-8 then cleaves and activates effector caspases (caspase-3/7), driving apoptosis. E3 ligases, represented by green rectangles, ubiquitinate specific components in the pathway, while DUBs, depicted as orange rectangles, remove ubiquitin modifications to regulate signaling. DUB: Deubiquitinating enzyme; DISC: Death-inducing signaling complex; FADD: Fas-associated death domain
Paper: Pathological roles of ubiquitination and deubiquitination systems in sepsis-induced myocardial dysfunction. Zhiping Wang, et al. Biomol Biomed. 2025 Jul 1;25(7). PMC12097394, F3
Pathway figure: Extrinsic and intrinsic apoptosis signaling pathway and involvement of E3 and DUBs
